L-methionine biosynthesis via salvage pathway in Salmonella gallinarum (strain 287/91 / NCTC 13346)

Class: Amino-acid biosynthesis

Sub-pathway: S-methyl-5-thio-alpha-D-ribose 1-phosphate from S-methyl-5'-thioadenosine (hydrolase route)
Step 1 of 2: 5'-methylthioadenosine/S-adenosylhomocysteine nucleosidase, gene mtnN (SG0211), UniProt B5RHE5, EC 3.2.2.9
  S-adenosyl-L-homocysteine + H2O = S-(5-deoxy-D-ribos-5-yl)-L-homocysteine + adenine [RHEA:17805]
  S-methyl-5'-thioadenosine + H2O = 5-(methylsulfanyl)-D-ribose + adenine [RHEA:13617]
  5'-deoxyadenosine + H2O => 5-deoxy-D-ribose + adenine [RHEA:29859]
  Function: Catalyzes the irreversible cleavage of the glycosidic bond in both 5'-methylthioadenosine (MTA) and S-adenosylhomocysteine (SAH/AdoHcy) to adenine and the corresponding thioribose, 5'-methylthioribose and S-ribosylhomocysteine, respectively. Also cleaves 5'-deoxyadenosine, a toxic by-product of radical S-adenosylmethionine (SAM) enzymes, into 5-deoxyribose and adenine. Thus, is required for in vivo function of the radical SAM enzymes biotin synthase and lipoic acid synthase, that are inhibited by 5'-deoxyadenosine accumulation.
  Evidence for the pathway: by sequence model
